Reaction: PMF [side 1] + 2-deoxy-D-galactopyranose [side 1] = PMF [side 2] + 2-deoxy-D-galactopyranose [side 2]
Mass and charge balanced. Transport between compartments.
Compounds:
- PMF (MNXM01; mnx:PMF), H, charge 1, SMILES [H+]
- 2-deoxy-D-galactopyranose (MNXM734612; chebi:90759), C6H12O5, charge 0, SMILES OC[C@H]1OC(O)C[C@@H](O)[C@H]1O

The same reaction in each source database:
- ModelSEED: H+ [outside] + 2-Deoxy-D-galactose [outside] = H+ [inside] + 2-Deoxy-D-galactose [inside]

Names: TRANS-RXNAVI-26524.ce.brachyexp.CPD-5861_CPD-5861

Source identifiers: ModelSEED rxn29589
MetaNetX MNXR178875
